# PDHA1 (pyruvate dehydrogenase E1 subunit alpha 1)

Organism: Homo sapiens
Source: PhosphoSitePlus regulatory sites

Modified sites with a known effect (11):
- K83 acetylation: LKADQLYkQKIIRGF | domain E1_dh | function: enzymatic activity, inhibited | note: IL-1? production, NLRP3 in?ammasome activation, lactate accumulation | PMID 33327751
- S232 phosphorylation: NRYGMGTsVERAAAS | domain E1_dh | function: protein degradation; ubiquitination; enzymatic activity, inhibited | process: carcinogenesis, induced; cell growth, induced; apoptosis, inhibited | PMID 11092882; 22289032; 25404640; 27357730; 27498883; 30697423; 30700909; 30797950; 32560271; 32993545; 34667275; 7782287
- S239 phosphorylation: SVERAAAsTDYYKRG | domain E1_dh | function: enzymatic activity, inhibited | process: carcinogenesis, induced | PMID 32993545
- Y289 phosphorylation: MELQTYRyHGHSMSD | domain E1_dh | function: enzymatic activity, inhibited | process: carcinogenesis, induced | note: essential for Src?s metabolic and pro-malignant effects | PMID 26848621
- S293 phosphorylation: TYRYHGHsMSDPGVS | domain E1_dh | function: activity, induced; molecular association, regulation; acetylation; intracellular localization; enzymatic activity, inhibited; activity, inhibited | process: carcinogenesis, induced; cell motility, induced; cell growth, induced; apoptosis, inhibited; transcription, induced | protein binding: PKM iso2 (induced); emerin (induced) | other binding: DNA (induced) | note: induces PKM2 protein stability | PMID 11092882; 17065338; 17474719; 22289032; 25237928; 25243911; 25404640; 27357730; 27498883; 30700909; 30745576; 30797950; 30842661; 31088833; 32737469; 34667275; 35656815; 36071546; 37761999; 38199564; 38301889; 38301894; 7782287
- S295 phosphorylation: RYHGHSMsDPGVSYR | domain E1_dh | function: enzymatic activity, induced | process: carcinogenesis, induced; apoptosis, inhibited | PMID 33022274
- S300 phosphorylation: TYRYHGHsMSDPGVS | domain E1_dh | process: cell growth, induced; transcription, induced | note: promotes cell proliferation, induced c-Myc and cyclin 1 expression | PMID 30226812
- Y301 phosphorylation: MSDPGVSyRTREEIQ | domain E1_dh | function: molecular association, regulation | process: carcinogenesis, induced; cell growth, induced | other binding: Other (disrupted) | note: inhibits pyruvate binding | PMID 25104357
- S314 phosphorylation: IQEVRSKsDPIMLLK | domain E1_dh | function: molecular association, regulation; phosphorylation; enzymatic activity, induced | process: carcinogenesis, induced; apoptosis, inhibited | protein binding: PDHK1 (disrupted) | note: inhibits phosphorylation at S293 and induces phosphorylation at S295 | PMID 33022274
- K321 acetylation: SDPIMLLkDRMVNSN | domain E1_dh | function: molecular association, regulation; phosphorylation | process: cell growth, induced | protein binding: PDK1 (induced) | note: glycolysis, cancer cell proliferation   ; induces phosphorylation at S293 | PMID 24486017; 25104357
- K385 acetylation: RGANQWIkFKSVS__ | function: enzymatic activity, inhibited | note: metabolic reprogramming associated with renal ?brosis | PMID 34518519

Protein type: Amino Acid Metabolism - valine, leucine and isoleucine biosynthesis; Carbohydrate Metabolism - butanoate; Carbohydrate Metabolism - citrate (TCA) cycle; Carbohydrate Metabolism - glycolysis and gluconeogenesis; Carbohydrate Metabolism - pyruvate; EC 1.2.4.1; Mitochondrial; Oxidoreductase
UniProt: P08559
